Caption: The dual pathway model for altered N-glycan exposure during late apoptosis and formation of two distinct types of scMP (1). Conventional de novo glycan synthesis is not active during apoptosis (2). ER membranes with immature glycans are exposed on the cell surface and in ER-derived scMP (). Apoptosis is accompanied by a caspase-dependent activation of surface sialidase(s) leading to desialylation of pre-existing glycoepitopes on the cells surfaces and on PM-derived scMP.
Paper: Macrophages Discriminate Glycosylation Patterns of Apoptotic Cell-derived Microparticles. Rostyslav O. Bilyy, et al. J Biol Chem. 2012 Jan 2;287(1):496-503. PMC3249103, F7
Pathway figure: The dual pathway model for altered N-glycan exposure during late apoptosis and formation of two distinct types of scMP (1)
